Possible Homo sapiens genes, matched automatically to the figure's text: WNT10A, WNT16, WNT4, WNT10B, BMP7, WNT11, WNT9A, WNT9B, GDF1, GDF2, WNT2B, GDF7, BMP2, BMP3, BMP10, WNT5B, BMP6, WNT7B, WNT8A, WNT8B, GDF5, BMP15, GDF3, LIF, BMP8A, GDF6, BMP1, BMP4, BMP5, WNT7A, WNT6, WNT2, BMP8B, WNT3, WNT1, WNT3A, WNT5A

Caption: The role of signaling pathways in self-renewal and differentiation of in vitro pluripotent stem cell populations. Embryonic stem cells (ESCs) represent a naïve state of pluripotency similar to the pre-implantation epiblast (Epi). ESCs are routinely maintained in a self-renewing state in serum (a source of BMP) and LIF (SL). Under these conditions, ESC cultures are heterogeneous and contain subpopulations of lineage-primed cells (yellow and green cells) i.e. cells that coexpress germ layer markers alongside pluripotency markers, and are biased in differentiation towards particular lineages. A more homogeneous ESC state can be generated by blocking FGF signaling using a MEK inhibitor (PD0325901), and activating Wnt signaling using a GSK3 inhibitor (CHIR99021), a condition known as ‘2i’. In these conditions, self-renewal occurs in the absence of external signals, although cell propagation is enhanced in the presence of Wnt pathway activity through CHIR99021. This state is referred to as the naïve or “ground state” of pluripotency. ESCs can be pushed further along the differentiation trajectory by culturing in the presence of FGF and Activin (FA) for 48 hours to generate a cell state referred to as Epi-like cells (EpiLCs). This is a transient cell state, and it is unknown whether self-renewing EpiLCs can be captured by the addition of other factors. It is also not known whether EpiLCs are a homogeneous population of cells. Upon further differentiation in FA over multiple passages, cells resemble a primed state of pluripotency akin to the later post-implantation Epi, referred to as epiblast stem cells (EpiSCs). While FA promotes differentiation of ESCs and EpiLCs, it promotes EpiSC self-renewal. EpiSCs can be derived from ESCs in culture or directly from embryos with FA. When grown in FA, EpiSCs, like ESCs in SL, are heterogeneous and contain lineage-primed populations. While activation of Wnt signaling promotes a naïve ground state of self-renewal, inhibition of Wnt signaling promotes a more homogeneous primed ground state of self-renewal. Therefore cells in naïve and primed pluripotent states respond to signaling factors with opposite outcomes, Wnt and BMP promote self-renewal of the naïve state but differentiation of the primed state of pluripotency and conversely FA promote differentiation of the naïve state but self-renewal of the primed state of pluripotency. Addition of BMP4 and WNT3A in combination with FA stimulates further differentiation of EpiSCs into PS-derived mesoderm and endoderm, while in the absence of FA, BMP or Wnt EpiSCs differentiate to neurectoderm []. EpiLCs are the only pluripotent state that has been shown to efficiently generate primordial germ cell-like cells (PGCLCs). Presumably, ESCs have not yet acquired this capacity, while EpiSCs have lost it. Cells within the dashed box are within the pluripotency spectrum while cells outside have differentiated. Blue arrows indicate self-renewal. Orange arrows denote the direction of differentiation along the developmental trajectory
Paper: The many faces of Pluripotency: in vitro adaptations of a continuum of in vivo states. Sophie Morgani, et al. BMC Dev Biol. 2017;17:7. PMC5470286, F2
Pathway figure: Signaling pathways in self-renewal and differentiation of in vitro pluripotent stem cell populations
